MNXR181938: aldehyde dehydrogenase [NAD(P)+]

Reaction: NADH (MNXM10) + (11E,13E)-icosa-11,13-dienoate (MNXM40793) = dehydroabietadienal (MNXM734770) + NAD(+) (MNXM8) + H2O (WATER)
Not balanced or not checked.
Compounds:
- NADH (MNXM10; chebi:57945), C21H27N7O14P2, charge -2, SMILES NC(=O)C1=CN([C@@H]2O[C@H](COP(=O)([O-])OP(=O)([O-])OC[C@H]3O[C@@H](N4C=NC5=C4N=CN=C5N)[C@H](O)[C@@H]3O)[C@@H](O)[C@H]2O)C=CC1
- (11E,13E)-icosa-11,13-dienoate (MNXM40793; metacycM:CPD-9842), C20H35O2, charge -1, SMILES CCCCCC/C=C/C=C/CCCCCCCCCC(=O)[O-]
- dehydroabietadienal (MNXM734770; metacycM:CPD-8724), C20H28O, charge 0, SMILES CC(C)C1=CC=C2C(=C1)CCC1[C@](C)(C=O)CCC[C@]21C
- NAD(+) (MNXM8; chebi:57540), C21H26N7O14P2, charge -1, SMILES NC(=O)C1=CC=C[N+]([C@@H]2O[C@H](COP(=O)([O-])OP(=O)([O-])OC[C@H]3O[C@@H](N4C=NC5=C4N=CN=C5N)[C@H](O)[C@@H]3O)[C@@H](O)[C@H]2O)=C1
- H2O (WATER; mnx:WATER), H2O, charge 0, SMILES [H]O[H]
EC numbers: 1.2.1.5 (aldehyde dehydrogenase [NAD(P)(+)])

The same reaction in each source database:
- ModelSEED rxn36628 (aldehyde dehydrogenase [NAD(P)+]; ALDEHYDE-DEHYDROGENASE-NADORNOP+-RXN.c.metaexp.CPD-8724_CPD-9842_NAD_NADH; ALDH; aldehyde:NAD(P)+ oxidoreductase): H2O + NAD + 6 H+ + dehydroabietadienal = NADH + 11E, 13E-eicosadienoate
